MNXR156220: CDP-ethanolamine: diacylglycerol ethanolamine phosphotransferase (16:1(9Z)/20:4(5Z,8Z,11Z,14Z))

Reaction: 1,2-Diacyl-sn-glycerol(16:1(9Z)/20:4(5Z,8Z,11Z,14Z)) + CDP-ethanolamine = Phosphatidylethanolamine(16:1(9Z)/20:4(5Z,8Z,11Z,14Z)) + CMP
Not balanced or not checked.

The same reaction in each source database:
- BiGG ETHAPT_HDE_ARA_c (CDP-ethanolamine: diacylglycerol ethanolamine phosphotransferase (16:1(9Z)/20:4(5Z,8Z,11Z,14Z))): CMP C9H12N3O8P + H+ + Phosphatidylethanolamine(16:1(9Z)/20:4(5Z,8Z,11Z,14Z)) = CDPethanolamine C11H19N4O11P2 + 1,2-Diacyl-sn-glycerol(16:1(9Z)/20:4(5Z,8Z,11Z,14Z))
